Candidate Homo sapiens genes, from OCR of the figure and alias matching: AR, ARG2, CCL2, CCR2, MTOR, OAT, IL4, TNF, EGF

Caption: Schematic representation of arginine metabolism and the interplay between cellular players in the prostate tumor microenvironment. The activities of ARGs and iNOS are illustrated, together with arginine-activated downstream pathways in cellular components of the tumor microenvironment (androgen-responsive prostate cancer cell, macrophages, antitumor T-cell, MSCs). The most relevant pathophysiological implications of arginine metabolism are reduced cancer immunosurveillance and a stimulatory action in prostate malignant cells towards cancer progression. Solid black lines with arrows indicate the main enzymatic activity or movement of molecules, whereas dashed lines indicate alternative metabolic pathways or suppression of the movement of molecules. Solid blue lines with arrows designate a stimulatory effect in enzyme activity, while solid red lines with blunt ends specify inhibition of enzyme activity or transporter activity. While pro-tumoral M2 macrophages present increased activity of ARGs with subsequent proline and polyamines production that result in collagen deposition and higher cell proliferation, the antitumoral M1 macrophages (commonly found out of the tumor microenvironment) have an overactive iNOS pathway with resulting pro-inflammatory stimulus (NRF2L2 and NFKB1 overexpression), reduced cell growth and production of reactive oxygen (hydrogen peroxide) and nitrogen species (peroxynitrites) that ultimately induce cytotoxicity and tissue injury. The iNOS and ARGs enzymes are tightly regulated by cytokine and metabolic circuits, although these enzymes also directly activate biochemical circuits that negatively regulate each other. As a resulting effect of arginine metabolism and capture in M2 macrophages, several pro-tumoral growth factors are produced and secreted to the tumor microenvironment (VEGF, EGF, TGFβ), while reducing the extracellular pool of free arginine that will contribute to their immune suppression and tissue repair phenotype. By producing IL-4, IL-10, and TGF-β1 anti-inflammatory cytokines, tumor cells also contribute not only to macrophages differentiation towards M2 but also to the regulation of arginine metabolism in macrophages (activating ARGs and downregulating iNOS). Together with tumor cells and MDSCs, macrophages also contribute to increased levels of urea as a result of higher ARGs activity in these cells, which will impair mTOR signaling and T-cell receptor CD3 ζ-chain subunit mRNA translation, thus resulting in hindered antitumor T-cell activation. The hypoxic tumoral microenvironment increases HIF1A expression and protein production by tumor cells, which signals downstream to increase arginine-iNOS pathway activation that results in increased production of nitric oxide, and reactive nitrogen and oxygen species. While NO can impact antitumor T-cell activation through nitrosylation of target proteins and suppression of the IL-2/IL-2R pathway, peroxynitrites may hamper CCL2 binding and prevent T-cell chemoattraction towards tumors, and reactive oxygen species can influence negatively antitumor T-cell activation. Moreover, the particularity of prostate tumor cells’ dependence on androgens implies its influence in ARG1 and ARG2 expression, which will potentiate the urea cycle towards polyamines and proline production with resulting increases in cell proliferation and collagen synthesis. In addition, the overexpression of ARG1 and ARG2 will lead to ARGs exportation out of the cell, where they might sequester extracellular arginine, further increasing immunosuppression. MDSCs also metabolize arginine either through the ARG-NO cycle or the UREA cycle (). MDSCs in the tumor microenvironment might secrete NO, reactive oxygen species, and ARGs receptors out of the cell, which will contribute to the suppression of IL-2/IL-2R pathway of T-cells, decreased activation of antitumor T-cells and sequestering of extracellular arginine, respectively, ultimately leading to reduced cancer immunosurveillance. 5-DHT, 5alpha-dihydrotestosterone; AR, androgen receptor; ARG1, gene coding for the arginase type I; ARG2, gene coding for the arginase type II; CAT, cationic amino acid transporter; CCL2, chemokine-CC motif-ligand 2; CCR2, chemokine-CC motif-receptor 2; EGF, epidermal growth factor; eIF2α, eukaryotic initiation factor 2α; GCN2, general control of nutrition; HIF-1α, hypoxia inducible factor 1 alpha; HIF1A, gene coding for the hypoxia inducible factor 1 alpha; IFNγ, interferon γ; IL-1, interleukine 1; IL-10, interleukine 10; IL-12, interleukine 12; IL-13, interleukine 13; IL2, gene coding for the interleukine 2; IL-2, interleukine 2; IL-2R, interleukine 2 receptor; IL-4, interleukine 4; IL-8, interleukine 8; iNOS, inducible nitric oxide synthase; MDSC, myeloid-derived suppressor cells; mTOR, mammalian target of rapamycin; NFE2L2, gene coding for the nuclear factor erythroid 2-like 2 (Nrf2); NFKB1, gene coding for the nuclear factor kappa-b subunit 1; NO, nitric oxide; OAT, ornithine aminotransferase; ARG, arginase (type I and type II); ODC, ornithine decarboxylase; RNOS, reactive nitrogen species; ROS, reactive oxygen species; TCR CD3 ζ-chain, CD3 ζ-chain in T cell receptor; TCR, T-cell receptor; TGFβ, transforming growth factor beta; TNFα, tumoral necrosis factor α; VEGF, vascular endothelial growth factor.
Paper: Arginine and Arginases Modulate Metabolism, Tumor Microenvironment and Prostate Cancer Progression. Andreia Matos, et al. Nutrients. 2021 Dec;13(12):4503. PMC8704013, F2
Pathway figure: Arginine and Arginases Modulate Metabolism, Tumor Microenvironment and Prostate Cancer Progression
